MNXR105484: Glycoside-Pentoside-Hexuronide (GPH):Cation Symporter

Reaction: glycoursodeoxycholate (MNXM162410) [side 1] + 2 Na(+) (MNXM27) [side 1] = glycoursodeoxycholate (MNXM162410) [side 2] + 2 Na(+) (MNXM27) [side 2]
Mass and charge balanced. Transport between compartments.
Compounds:
- glycoursodeoxycholate (MNXM162410; chebi:132030), C26H42NO5, charge -1, SMILES C[C@H](CCC(=O)NCC(=O)[O-])[C@H]1CC[C@H]2[C@@H]3[C@@H](O)C[C@@H]4C[C@H](O)CC[C@]4(C)[C@H]3CC[C@]12C
- Na(+) (MNXM27; chebi:29101), Na, charge 1, SMILES [Na+]
EC numbers: 2.A.28.1.1

The same reaction in each source database:
- BiGG r1502 (Glycoside-Pentoside-Hexuronide (GPH):Cation Symporter): 2 Sodium [cytosol] + Glycoursodeoxycholate [cytosol] = 2 Sodium [extracellular] + Glycoursodeoxycholate [extracellular]
- Rhea 72063: glycoursodeoxycholate(out) + 2 Na(+)(out) = glycoursodeoxycholate(in) + 2 Na(+)(in)
